PRKACB (protein kinase, cAMP-dependent, catalytic, beta)
Signalling relations curated in SPIKE. Organism: Homo sapiens.

- Member of: PKA catalytic subunit [cytosol] (family)
- Interacts with: RCAN1 [PMID 19755121]; FLNA [PMID 15225631]